Pathway figure: Multi-scale model construction
Paper: Multi-scale model suggests the trade-off between protein and ATP demand as a driver of metabolic changes during yeast replicative ageing. Barbara Schnitzer, et al. PLoS Comput Biol. 2022 Jul;18(7):e1010261. PMC9295998, F1
Candidate Homo sapiens genes, from OCR of the figure and alias matching: GPX3, YAP1, MSH2, SOD1, GPX1, GPX2, SOD2, DPT, DDT

Caption: (A) Yap1 and Sln1 signalling in response to oxidative stress via H2O2. The two pathways were added to Boolean signalling network. Trx1/2 exhibits cross-talk to Msn2/4, a component that is also part of the nutrient sensing pathway PKA. The figure is made with Cell Designer []. (B) ROS/RNS reactions that were added to the enzyme-constrained FBA model. The cell is exposed to oxidative stress as a consequence of electron leakage in the electron transport chain (ETC). (C) Schematic view of one time step in the multi-scale model. The enzyme-constrained FBA fluxes based on the current fraction of intact and damaged proteins determine the input states of the Boolean signalling layer. A set of Boolean rules alter the states of the signalling proteins, that eventually induce gene ex-/repression via a transcriptional layer, leading to constraints in individual enzyme usages. Solving the regulated enzyme-constrained FBA gives rise to a growth rate as well as a metabolic damage formation rate, that feed into the ODE model of growth and damage accumulation that is then solved for one time step. If the cell has accumulated enough biomass, the cell divides in an instantaneous event. Iterating the model over time-steps until the model becomes infeasible corresponds to a lifespan simulation.
